phosphatidylinositol 3,4,5-triphosphate
organism not stated, Comparative Toxicogenomics Database, MeSH C060974

Interactions in context:
- INS protein results in increased abundance of phosphatidylinositol 3,4,5-triphosphate (PMID 18303120)
- KCNQ2 protein binds to phosphatidylinositol 3,4,5-triphosphate (PMID 34509475)
- KCNQ3 protein binds to phosphatidylinositol 3,4,5-triphosphate (PMID 34509475)
- OCRL protein results in increased hydrolysis of phosphatidylinositol 3,4,5-triphosphate (PMID 9430698)
- PTEN protein results in decreased phosphorylation of and results in increased activity of phosphatidylinositol 3,4,5-triphosphate (PMID 12888921)
- PTEN protein results in decreased phosphorylation of phosphatidylinositol 3,4,5-triphosphate (PMID 18303120)
- PTEN protein results in increased hydrolysis of and results in decreased activity of phosphatidylinositol 3,4,5-triphosphate (PMID 15313215)
